# TSPYL2
Type: protein
Organism: Homo sapiens
Identifier: Q9H2G4
Protein name: Testis-specific Y-encoded-like protein 2

Curated causal relations that act on it:
1. CyclinA2/CDK2 (complex: CCNA2, CDK2) up-regulates the activity of TSPYL2 by phosphorylation at Ser20 (RRLSSSEsPQRDPPP), Thr340 (GRLVSHStPIRWHRG).
  Evidence (PMID 11395479; Homo sapiens, HeLa cell): We observed that a CDA1 mutant with the two consensus CDK phosphorylation sites abolished (S20A and T340A) disabled its capacity to inhibit cell growth, indicating that these sites are important for the function of this protein. Furthermore, we showed that these sites are phosphorylated by cyclin/CDKs in vitro, suggesting that these kinases may regulate CDA1 function in vivo.